SynGO synapse annotation of Arc
Organism: Rattus norvegicus
Type: Gene Ontology causal activity model
Rationale: Figure 2: Arc antisense infusion 2 h after high-frequency stimulation blocks LTP consolidation. 11/12/2017 Pim - Contrary to the claim of the authors I have not annotated the claimed role of Arc in the regulation of actin dynamics. Reason is that I do not see that this is a direct or a indirect mechanism of action for the Arc protein.. Experimental description: "Data were obtained from 189 male Sprague Dawley urethane-anesthetized (1.4-1.8 g/kg, i.p.) rats weighing 250-320 g."

Annotated activities:
1. activity of Arc [PMID 17898216]
   part of: modulation of chemical synaptic transmission (occurs in hippocampal formation) [PMID 17898216]

Gene products: Arc